Reaction: Sucrose + (2,1-beta-D-Fructosyl)n <-> Glucose + (2,1-beta-D-Fructosyl)n (SABIO-RK)
Rhea Reaction: 15748

Lactobacillus johnsonii: inulosucrase (EC 2.4.1.9), inuJ (Q74K42). Source: The probiotic Lactobacillus johnsonii NCC 533 produces high-molecular-mass inulin from sucrose by using an inulosucrase enzyme (PMID 18408060).
  (2,1-beta-D-Fructosyl)n + Sucrose => (2,1-beta-D-Fructosyl)n + Glucose; cofactor Ca2+; rate law Hill Cooperativity; recombinant; pH 7, 37 °C; concentration(Ca2+) 0.001 M, concentration(Sucrose) 0.005 to 0.5 M, concentration(unknown compound) 0.00045 mg/ml, Hill coefficient(Sucrose) 0.55 ± 0.1, specific enz. activity 0.003117 katal g^-1
  (2,1-beta-D-Fructosyl)n + Sucrose => (2,1-beta-D-Fructosyl)n + Glucose; cofactor Ca2+; rate law Hill Cooperativity; recombinant; pH 7, 55 °C; concentration(Sucrose) 0.005 to 0.5 M, specific enz. activity 0.01153 katal g^-1, concentration(unknown compound) 0.00045 mg/ml, Hill coefficient(Sucrose) 0.97 ± 0.15, concentration(Ca2+) 0.001 M
Lactobacillus reuteri: inulosucrase (EC 2.4.1.9).
  (2,1-beta-D-Fructosyl)n + Sucrose => (2,1-beta-D-Fructosyl)n + Glucose; rate law Hill Cooperativity; recombinant; pH 5.4, 20 °C; kcat 55.2 ± 20.3 s^-1, concentration(Sucrose) 0 to 1 M, concentration(Ca2+) 0.001 M, concentration(unknown compound) 0.022 mg/ml, Hill coefficient(Sucrose) 0.64 ± 0.09
  Sucrose + (2,1-beta-D-Fructosyl)n => Glucose + (2,1-beta-D-Fructosyl)n; rate law Hill Cooperativity; recombinant; pH 5.4, 50 °C; Hill coefficient(Sucrose) 0.97 ± 0.12, concentration(unknown compound) 0.0036 mg/ml, kcat 362 ± 124 s^-1, concentration(Sucrose) 0 to 1 M, concentration(Ca2+) 0.001 M
Lactobacillus reuteri: inulosucrase (EC 2.4.1.9), inu (Q8GP32). Source: Kinetic properties of an inulosucrase from Lactobacillus reuteri 121 (PMID 12527388).
  Sucrose + (2,1-beta-D-Fructosyl)n => Glucose + (2,1-beta-D-Fructosyl)n; activated by Ca2+; rate law Hill Cooperativity; recombinant; pH 5.4, 20 °C; concentration(unknown compound) 0.022 mg/ml, concentration(Ca2+) 0.001 M, concentration(Sucrose) 0 to 1 M, Hill coefficient(Sucrose) 0.55 ± 0.07, kcat 43.6 ± 6.4 s^-1
  Sucrose + (2,1-beta-D-Fructosyl)n => Glucose + (2,1-beta-D-Fructosyl)n; activated by Ca2+; rate law Hill Cooperativity; recombinant; pH 5.4, 50 °C; concentration(Sucrose) 0 to 1 M, Hill coefficient(Sucrose) 0.46 ± 0.06, concentration(unknown compound) 0.0036 mg/ml, concentration(Ca2+) 0.001 M, kcat 504 ± 198 s^-1